A KEGG ortholog group

## Functional classification
  KEGG Orthology (KO) > Brite Hierarchies > Protein families: metabolism > Peptidases and inhibitors
  KEGG Orthology (KO) > Brite Hierarchies > Protein families: genetic information processing > Chaperones and folding catalysts
  Peptidases and inhibitors > Serine peptidases > Family S1: chymotrypsin family
  Chaperones and folding catalysts > Other chaperones and cochaperones > DegP / HtrA

Name of this ortholog: HtrA serine peptidase 3
KEGG ortholog K08785
Symbol: HTRA3
EC: 3.4.21.-

## Genes in model organisms
  Homo sapiens (human): HTRA3
  Mus musculus (house mouse): Htra3
  Rattus norvegicus (rat): Htra3
  Danio rerio (zebrafish): htra3a, htra3b

## References
  Singh H et al. Decidual HtrA3 negatively regulates trophoblast invasion during human placentation. Hum Reprod 26:748-57 (2011) doi:10.1093/humrep/der019
